Organism: Aeromonas salmonicida (strain A449)

Sub-pathway: (R)-pantoate from 3-methyl-2-oxobutanoate
Step 1 of 2: 3-methyl-2-oxobutanoate hydroxymethyltransferase, gene panB (ASA_0779), UniProt A4SJ61, EC 2.1.2.11
  (6R)-5,10-methylene-5,6,7,8-tetrahydrofolate + 3-methyl-2-oxobutanoate + H2O = 2-dehydropantoate + (6S)-5,6,7,8-tetrahydrofolate [RHEA:11824]
  Cofactors: Mg(2+)
  Location: Cytoplasm
  Evidence for the pathway: by sequence model

Sub-pathway: (R)-pantothenate from (R)-pantoate and beta-alanine
Step 1 of 1: Pantothenate synthetase, gene panC (ASA_0778), UniProt A4SJ60, EC 6.3.2.1
  (R)-pantoate + beta-alanine + ATP = (R)-pantothenate + AMP + diphosphate + H(+) [RHEA:10912]
  Location: Cytoplasm
  Evidence for the pathway: by sequence model

Pathway: (R)-pantothenate biosynthesis (cofactor biosynthesis) in Aeromonas salmonicida (strain A449).
